Text mining of the figure suggests these Homo sapiens genes: LIF, BMP4, SMAD5, SMAD1, SMAD2, SMAD3, SMAD4, STAT3, CTNNB1, GER, LIFR, BMPR2

Caption: Extrinsic signal pathways for regulating pluripotency during reprogramming. Extrinsic signaling pathways are required for maintaining the pluripotency of iPS cells as ES cells. Leukemia inhibitory factor (LIF) signaling activates Jak-Stat3 to induce target genes essential for pluripotency and also to inhibit glycogen synthase kinase-3β (GSK3β) to trigger the translocation of β-catenin to the nucleus for activation of pluripotency-related genes. GSK3β also is inhibited by Wnt signaling through the activation of dishevelled (Dsh). PI3K signal can be activated by growth factors (GFs) or LIF, and this PI3K signal also inhibits the GSK3β function of degradation of β-catenin to maintain self-renewal and pluripotency. The extracellular signal-regulated kinase (Erk) pathway, which can also be activated by LIF, triggers the expression of differentiation-promoting genes. For maintaining pluripotency and blocking differentiation, Erk must be inhibited by bone morphogenetic protein (BMP) signals and transforming growth factor (TGF)-β/Activin A signals through Smad protein-complex formation. (To see this illustration in color the reader is referred to the web version of this article at www.liebertonline.com/ars).
Paper: Induced Pluripotent Stem Cells: Emerging Techniques for Nuclear Reprogramming. Ji Woong Han, et al. Antioxid Redox Signal. 2011 Oct 1;15(7):1799-1820. PMC3159104, FIG. 4
Pathway figure: Extrinsic signal pathways for regulating pluripotency during reprogramming
